Relations of Homo sapiens oleoyl-CoA(4-) in HumanCyc, through Pathway Commons
The pairs below are inferred automatically from reactions and complexes. Any citations are for those, not for the pair itself.

oleoyl-CoA(4-) is used to produce (11Z)-3-oxoicosa-11-enoyl-CoA(4-); cholesteryl oleate.
oleoyl-CoA(4-) reacts with cholesterol; malonyl-CoA(5-).